L-carnitine degradation I (PW002037)

Organism: Escherichia coli K-12 MG1655
Source: ECMDB

Proteins
Carnitinyl-CoA dehydratase (caiD, b0036, P31551); Crotonobetainyl-CoA dehydrogenase (caiA, b0039, P60584); Crotonobetainyl-CoA:carnitine CoA-transferase (caiB, b0038, P31572); Probable crotonobetaine/carnitine-CoA ligase (caiC, b0037, P31552)

Metabolites
Adenosine monophosphate; Adenosine triphosphate; Coenzyme A; Crotonobetainyl-CoA; D-Carnitinyl-CoA; L-Carnitine; Pyrophosphate; Water; gamma-Butyrobetaine; gamma-Butyrobetainyl-CoA